Reaction: ATP + Sphingosine <-> ADP + Sphingosine 1-phosphate (SABIO-RK)

Homo sapiens: sphinganine kinase (EC 2.7.1.91).
  ATP + Sphingosine => Sphingosine 1-phosphate + ADP; recombinant; pH 7.4; concentration(Sphingosine) 0 to 5e-05 M, Km(Sphingosine) 5e-06 M, concentration(ATP) 0.001 M
  ATP + Sphingosine => ADP + Sphingosine 1-phosphate; rate law Michaelis-Menten; recombinant; pH 7.4, 37 °C; Km(Sphingosine) 1.2e-05 ± 3e-06 M, kcat/Km(Sphingosine) 0.00071 M^-1 s^-1, kcat 85 s^-1, concentration(Sphingosine) 5e-07 to 0.0002 M
  ATP + Sphingosine => ADP + Sphingosine 1-phosphate; rate law Michaelis-Menten; recombinant; pH 7.4, 37 °C; concentration(ATP) 5e-06 to 0.001 M, Km(ATP) 8.6e-05 ± 1.2e-05 M
  ATP + Sphingosine => Sphingosine 1-phosphate + ADP; rate law Competitive inhibition; recombinant; pH 7.4, 37 °C; concentration(D,L-threo-Dihydrosphingosine) 2e-06 to 5e-05 M, Ki(D,L-threo-Dihydrosphingosine) 5.7e-06 ± 1e-06 M
Homo sapiens: sphinganine kinase (EC 2.7.1.91), SPHK1 (Q9NYA1). Source: Human sphingosine kinase: purification, molecular cloning and characterization of the native and recombinant enzymes (PMID 10947957).
  Sphingosine + ATP => ADP + Sphingosine 1-phosphate; tissue placenta; rate law Michaelis-Menten; pH 7.4, 37 °C; Km(Sphingosine) 1.4e-05 ± 2e-06 M, kcat 50 s^-1, kcat/Km(Sphingosine) 0.00036 M^-1 s^-1, concentration(Sphingosine) 5e-07 to 0.0002 M
  Sphingosine + ATP => ADP + Sphingosine 1-phosphate; tissue placenta; rate law Michaelis-Menten; pH 7.4, 37 °C; Km(ATP) 7.7e-05 ± 1.1e-05 M, concentration(ATP) 5e-06 to 0.001 M
  ATP + Sphingosine => Sphingosine 1-phosphate + ADP; tissue placenta; inhibited by N,N-Dimethylsphingosine; rate law Competitive inhibition; pH 7.4, 37 °C; concentration(N,N-Dimethylsphingosine) 2e-06 to 5e-05 M, Ki(N,N-Dimethylsphingosine) 7.8e-06 ± 1e-06 M
  Sphingosine + ATP => ADP + Sphingosine 1-phosphate; tissue placenta; inhibited by D,L-threo-Dihydrosphingosine; rate law Competitive inhibition; pH 7.4, 37 °C; Ki(D,L-threo-Dihydrosphingosine) 5.9e-06 ± 1e-06 M, concentration(D,L-threo-Dihydrosphingosine) 2e-06 to 5e-05 M
  Sphingosine + ATP => ADP + Sphingosine 1-phosphate; tissue placenta; inhibited by N,N,N-Trimethylsphingosine; rate law Competitive inhibition; pH 7.4, 37 °C; Ki(N,N,N-Trimethylsphingosine) 4.6e-06 ± 1e-06 M, concentration(N,N,N-Trimethylsphingosine) 2e-06 to 5e-05 M
  ATP + Sphingosine => ADP + Sphingosine 1-phosphate; tissue placenta; rate law Competitive product inhibition; pH 7.4, 37 °C; Ki(ADP) 0.0011 ± 0.0003 M, concentration(ADP) 0.0001 to 0.005 M
  ATP + Sphingosine => Sphingosine 1-phosphate + ADP; tissue HUVEC cell; inhibited by N,N-Dimethylsphingosine; rate law Competitive inhibition; recombinant; pH 7.4, 37 °C; concentration(N,N-Dimethylsphingosine) 2e-06 to 5e-05 M, Ki(N,N-Dimethylsphingosine) 7.5e-06 ± 1e-06 M
  Sphingosine + ATP => ADP + Sphingosine 1-phosphate; tissue HUVEC cell; inhibited by N,N,N-Trimethylsphingosine; rate law Competitive inhibition; recombinant; pH 7.4, 37 °C; Ki(N,N,N-Trimethylsphingosine) 3.8e-06 ± 1e-06 M, concentration(N,N,N-Trimethylsphingosine) 2e-06 to 5e-05 M
  Sphingosine + ATP => ADP + Sphingosine 1-phosphate; tissue HUVEC cell; rate law Competitive product inhibition; recombinant; pH 7.4, 37 °C; concentration(ADP) 0.0001 to 0.005 M, Ki(ADP) 0.0009 ± 0.0002 M
  ATP + Sphingosine => ADP + Sphingosine 1-phosphate; tissue placenta; rate law Michaelis-Menten; pH 7.4, 37 °C; Km(Sphingosine) 0.016 ± 0.004 M, kcat 28 s^-1
  Sphingosine + ATP => ADP + Sphingosine 1-phosphate; tissue HUVEC cell; rate law Michaelis-Menten; recombinant; pH 7.4, 37 °C; kcat 39 s^-1, Km(Sphingosine) 0.017 ± 0.002 M
Mus musculus: sphinganine kinase (EC 2.7.1.91), Sphk1 (Q8CI15). Source: Molecular cloning and functional characterization of a novel mammalian sphingosine kinase type 2 isoform (PMID 10751414).
  Sphingosine + ATP => ADP + Sphingosine 1-phosphate; inhibited by KCl; IC50(KCl) 0.2 M
  Sphingosine + ATP => Sphingosine 1-phosphate + ADP; inhibited by NaCl; IC50(NaCl) 0.2 M
  ATP + Sphingosine => ADP + Sphingosine 1-phosphate; inhibited by N,N-Dimethylsphingosine; rate law Competitive inhibition; Ki(N,N-Dimethylsphingosine) 4e-06 M
Mus musculus: sphinganine kinase (EC 2.7.1.91), Sphk2 (Q9JIA7). Source: Molecular cloning and functional characterization of a novel mammalian sphingosine kinase type 2 isoform (PMID 10751414).
  ATP + Sphingosine => ADP + Sphingosine 1-phosphate; activated by KCl; rate law Michaelis-Menten; recombinant; Vmax 1.667e-08 mol s^-1 g^-1, Km(Sphingosine) 3.4e-06 M, concentration(KCl) 0.2 M
  ATP + Sphingosine => ADP + Sphingosine 1-phosphate; activated by KCl; Vmax 5e-09 mol s^-1 g^-1, concentration(KCl) 0.05 M
  Sphingosine + ATP => ADP + Sphingosine 1-phosphate; activated by KCl; concentration(KCl) 0 M, Vmax 1.667e-09 mol s^-1 g^-1
  ATP + Sphingosine => Sphingosine 1-phosphate + ADP; inhibited by N,N-Dimethylsphingosine; rate law Noncompetitive inhibition; recombinant; concentration(N,N-Dimethylsphingosine) 1e-05 to 2e-05 M, concentration(Sphingosine) 0 to 1e-05 M, Ki(N,N-Dimethylsphingosine) 1.2e-05 M
Rattus norvegicus: sphinganine kinase (EC 2.7.1.91), Sphk1 (Q91V26). Source: Purification and characterization of rat kidney sphingosine kinase (PMID 9575218).
  Sphingosine + ATP => ADP + Sphingosine 1-phosphate; tissue kidney; cofactor Mg2+; rate law Michaelis-Menten; pH 7.4, 37 °C; Km(Sphingosine) 5.1e-06 ± 1.7e-06 M, Vmax 0.001683 ± 0.0003667 mol s^-1 g^-1, concentration(Sphingosine) 0 to 5e-05 M, concentration(Mg2+) 0.01 M
  ATP + Sphingosine => ADP + Sphingosine 1-phosphate; tissue kidney; cofactor Mg2+; rate law Michaelis-Menten; pH 7.4, 37 °C; concentration(Mg2+) 0.01 M, Km(ATP) 9.3e-05 M, concentration(Sphingosine) 5e-05 M, concentration(ATP) 0 to 0.001 M
  Sphingosine + ATP => Sphingosine 1-phosphate + ADP; tissue kidney; inhibited by N,N-Dimethylsphingosine; cofactor Mg2+; rate law Competitive inhibition; pH 7.4, 37 °C; Ki(N,N-Dimethylsphingosine) 9.9e-06 ± 1e-06 M, concentration(Sphingosine) 0 to 5e-05 M, concentration(N,N-Dimethylsphingosine) 0 to 4e-05 M, concentration(Mg2+) 0.01 M
  ATP + Sphingosine => Sphingosine 1-phosphate + ADP; tissue kidney; inhibited by D,L-threo-Dihydrosphingosine; cofactor Mg2+; rate law Competitive inhibition; pH 7.4, 37 °C; Ki(D,L-threo-Dihydrosphingosine) 5.1e-06 ± 5e-07 M, concentration(Mg2+) 0.01 M, concentration(D,L-threo-Dihydrosphingosine) 0 to 2e-05 M, concentration(Sphingosine) 0 to 5e-05 M